Reaction: H2O + L-Pyroglutamyl-Gly-Arg-p-nitroanilide <-> 4-Nitroaniline + L-Pyroglutamyl-Gly-Arg (SABIO-RK)

Homo sapiens: Serine endopeptidases (EC 3.4.21), CORIN (Q9Y5Q5). Source: Functional analysis of the transmembrane domain and activation cleavage of human corin: design and characterization of a soluble corin (PMID 14559895).
  - H2O + L-Pyroglutamyl-Gly-Arg-p-nitroanilide => L-Pyroglutamyl-Gly-Arg + 4-Nitroaniline
Homo sapiens: tryptase (EC 3.4.21.59). Source: The heterogeneity of mast cell tryptase from human lung and skin (PMID 12605678).
  - L-Pyroglutamyl-Gly-Arg-p-nitroanilide + H2O => 4-Nitroaniline + L-Pyroglutamyl-Gly-Arg; tissue lung mast cell; rate law Michaelis-Menten; pH 8, 25 °C; kcat 60.6 s^-1, kcat/Km(L-Pyroglutamyl-Gly-Arg-p-nitroanilide) 1.2e+04 M^-1 s^-1, concentration(L-Pyroglutamyl-Gly-Arg-p-nitroanilide) 0.0001 to 0.004 M, Km(L-Pyroglutamyl-Gly-Arg-p-nitroanilide) 0.00503 M
  - L-Pyroglutamyl-Gly-Arg-p-nitroanilide + H2O => 4-Nitroaniline + L-Pyroglutamyl-Gly-Arg; tissue lung mast cell; rate law Michaelis-Menten; pH 8, 25 °C; kcat/Km(L-Pyroglutamyl-Gly-Arg-p-nitroanilide) 4400 M^-1 s^-1, Km(L-Pyroglutamyl-Gly-Arg-p-nitroanilide) 0.012 M, concentration(L-Pyroglutamyl-Gly-Arg-p-nitroanilide) 0.0001 to 0.004 M
  - L-Pyroglutamyl-Gly-Arg-p-nitroanilide + H2O => L-Pyroglutamyl-Gly-Arg + 4-Nitroaniline; tissue skin mast cell; rate law Michaelis-Menten; pH 8, 25 °C; concentration(L-Pyroglutamyl-Gly-Arg-p-nitroanilide) 0.0001 to 0.004 M, Km(L-Pyroglutamyl-Gly-Arg-p-nitroanilide) 0.0105 M, kcat 183 s^-1, kcat/Km(L-Pyroglutamyl-Gly-Arg-p-nitroanilide) 1.74e+04 M^-1 s^-1
  - L-Pyroglutamyl-Gly-Arg-p-nitroanilide + H2O => 4-Nitroaniline + L-Pyroglutamyl-Gly-Arg; tissue skin mast cell; rate law Michaelis-Menten; pH 8, 25 °C; concentration(L-Pyroglutamyl-Gly-Arg-p-nitroanilide) 0.0001 to 0.004 M, Km(L-Pyroglutamyl-Gly-Arg-p-nitroanilide) 0.012 M, kcat/Km(L-Pyroglutamyl-Gly-Arg-p-nitroanilide) 8100 M^-1 s^-1